MNXR166470: fusicocca-2,10(14)-diene synthase

Reaction: geranylgeranyl diphosphate (MNXM1102545) = diphosphate (MNXM11) + fusicocca-2,10(14)-diene (MNXM3992)
Mass and charge balanced.
Compounds:
- geranylgeranyl diphosphate (MNXM1102545; chebi:57533), C20H33O7P2, charge -3, SMILES CC(C)=CCCC(C)=CCCC(C)=CCCC(C)=CCOP(=O)([O-])OP(=O)([O-])[O-]
- diphosphate (MNXM11; chebi:33019), HO7P2, charge -3, SMILES [H]OP(=O)([O-])OP(=O)([O-])[O-]
- fusicocca-2,10(14)-diene (MNXM3992; chebi:52463), C20H32, charge 0, SMILES CC1=C2C[C@@]3(C)CCC(C(C)C)=C3CC[C@H](C)[C@@H]2CC1
EC numbers: 4.2.3.43 (fusicocca-2,10(14)-diene synthase)

The same reaction in each source database:
- Rhea 26245: geranylgeranyl diphosphate = fusicocca-2,10(14)-diene + diphosphate
